Splicing factor, proline- and glutamine-rich (gene SFPQ, UniProt P23246, HMDBP01953, locus 1p34.3); also called 100 kDa DNA-pairing protein, DNA-binding p52/p100 complex, 100 kDa subunit, PSF, PTB-associated-splicing factor, Polypyrimidine tract-binding protein-associated-splicing factor, hPOMp100

Organism: Homo sapiens
Location: Nucleus matrix
General function: Involved in nucleotide binding
Specific function: DNA- and RNA binding protein, involved in several nuclear processes. Essential pre-mRNA splicing factor required early in spliceosome formation and for splicing catalytic step II, probably as an heteromer with NONO. Binds to pre-mRNA in spliceosome C complex, and specifically binds to intronic polypyrimidine tracts. Interacts with U5 snRNA, probably by binding to a purine-rich sequence located on the 3' side of U5 snRNA stem 1b. May be involved in a pre-mRNA coupled splicing and polyadenylation process as component of a snRNP-free complex with SNRPA/U1A. The SFPQ-NONO heteromer associated with MATR3 may play a role in nuclear retention of defective RNAs. SFPQ may be involved in homologous DNA pairing; in vitro, promotes the invasion of ssDNA between a duplex DNA and produces a D-loop formation. The SFPQ-NONO heteromer may be involved in DNA unwinding by modulating the function of topoisomerase I/TOP1; in vitro, stimulates dissociation of TOP1 from DNA after cleavage and enhances its jumping between separate DNA helices. The SFPQ-NONO heteromer may be involved in DNA nonhomologous end joining (NHEJ) required for double-strand break repair and V(D)J recombination and may stabilize paired DNA ends; in vitro, the complex strongly stimulates DNA end joining, binds directly to the DNA substrates and cooperates with the Ku70/G22P1-Ku80/XRCC5 (Ku) dimer to establish a functional preligation complex. SFPQ is involved in transcriptional regulation. Transcriptional repression is probably mediated by an interaction of SFPQ with SIN3A and subsequent recruitment of histone deacetylases (HDACs). The SFPQ-NONO/SF-1 complex binds to the CYP17 promoter and regulates basal and cAMP- dependent transcriptional avtivity. SFPQ isoform Long binds to the DNA binding domains (DBD) of nuclear hormone receptors, like RXRA and probably THRA, and acts as transcriptional corepressor in absence of hormone ligands. Binds the DNA sequence 5'-CTGAGTC-3' in the insulin-like growth factor response element (IGFRE) and inhibits IGF-I-stimulated transcriptional activity
Domains: RRM_1 (PF00076), NOPS (PF08075)

Associated metabolites:
Cyclic AMP

Gene Ontology:
Function: nucleotide binding; binding; nucleic acid binding

References:
PMID 16710414, PMID 19608861, PMID 18669648, PMID 19690332, PMID 17081983, PMID 19413330, PMID 18220336, PMID 15782174, PMID 11259580, PMID 8449401, PMID 8439294, PMID 9409622, PMID 2480877, PMID 9848648, PMID 10653975, PMID 8045264, PMID 9393982, PMID 9756848, PMID 10858305, PMID 10847580, PMID 10931916, PMID 11525732, PMID 11514619, PMID 11897684, PMID 12403470, PMID 15590677, PMID 18655028